Etoposide
Rattus norvegicus, Comparative Toxicogenomics Database, MeSH D005047

Etoposide results in increased expression of mRNA:
- Cdkn1a, Cdkn2a, Sp1 (PMID 23690541)
- Il6, Nos2, Tnf (PMID 15135310)

Etoposide results in increased expression of protein:
- Cdkn1a, Tp53 (PMID 17516866)
- H2ax (PMID 17875725)
- Mdm2 (PMID 15459018)

Etoposide results in increased activity of protein:
- Casp3 (PMID 17516866)
- Cat (PMID 29069929)
- Sp1 (PMID 23690541)

Etoposide results in decreased expression of mRNA:
- Ace2 (PMID 32808185)

Etoposide results in increased cleavage of protein:
- Parp1 (PMID 17516866)

Etoposide affects the localization of protein:
- Rad51 (PMID 9885240)

Interactions in context:
- cordycepin inhibits the reaction [Etoposide results in increased expression of CDKN1A mRNA] (PMID 23690541)
- Etoposide promotes the reaction [Niacin deficiency results in increased expression of CDKN1A protein] (PMID 17516866)
- mithramycin A inhibits the reaction [Etoposide results in increased expression of CDKN1A mRNA] (PMID 23690541)
- salubrinal inhibits the reaction [Etoposide results in increased expression of CDKN1A mRNA] (PMID 23690541)
- cordycepin inhibits the reaction [Etoposide results in increased expression of CDKN2A mRNA] (PMID 23690541)
- mithramycin A inhibits the reaction [Etoposide results in increased expression of CDKN2A mRNA] (PMID 23690541)
- salubrinal inhibits the reaction [Etoposide results in increased expression of CDKN2A mRNA] (PMID 23690541)
- DNMT1 protein results in decreased susceptibility to Etoposide (PMID 18314485)
- FOS protein results in decreased susceptibility to Etoposide (PMID 18314485)
- 4,4'-(1,2-dimethyl-1,2-ethanediyl)bis-2,6-piperazinedione inhibits the reaction [Etoposide results in increased expression of H2AX protein] (PMID 17875725)
- benzyloxycarbonylleucyl-leucyl-leucine aldehyde inhibits the reaction [Etoposide results in increased expression of H2AX protein] (PMID 17875725)
- Bortezomib inhibits the reaction [Etoposide results in increased expression of H2AX protein] (PMID 17875725)
- Razoxane inhibits the reaction [Etoposide results in increased expression of H2AX protein] (PMID 17875725)
- [Bleomycin co-treated with Cisplatin co-treated with Etoposide] results in increased expression of HSP90AA1 protein (PMID 24478030)
- [Bleomycin co-treated with Cisplatin co-treated with Etoposide] results in increased expression of HSP90B1 protein (PMID 24478030)
- LCN2 protein results in increased susceptibility to Etoposide (PMID 19860839)
- Tetrachlorodibenzodioxin inhibits the reaction [Etoposide results in increased expression of MDM2 protein] (PMID 15459018)
- Niacin deficiency affects the reaction [Etoposide results in increased cleavage of PARP1 protein] (PMID 17516866)
- [Bleomycin co-treated with Cisplatin co-treated with Etoposide] results in increased expression of PDIA3 protein (PMID 24478030)
- cordycepin inhibits the reaction [Etoposide results in increased activity of SP1 protein] (PMID 23690541)
- cordycepin inhibits the reaction [Etoposide results in increased expression of SP1 mRNA] (PMID 23690541)
- cordycepin promotes the reaction [Etoposide results in increased expression of TP53 protein] (PMID 23690541)
- Etoposide promotes the reaction [Acetaminophen results in increased phosphorylation of TP53 protein] (PMID 16330492)
- Etoposide results in increased expression of and results in increased phosphorylation of TP53 protein (PMID 15459018)
- Niacin deficiency inhibits the reaction [Etoposide results in increased expression of TP53 protein] (PMID 17516866)
- Tetrachlorodibenzodioxin inhibits the reaction [Etoposide results in increased expression of and results in increased phosphorylation of TP53 protein] (PMID 15459018)
- Etoposide promotes the reaction [VDAC1 protein binds to VDAC1 protein] (PMID 20937774)

Effects on cell and tissue processes:
- Etoposide results in decreased apoptotic nuclear changes, in PC12 Cells (PMID 27412756)
- AKT1 protein affects the reaction [linsidomine inhibits the reaction [Etoposide results in increased apoptotic process]], in Cerebral Cortex, Neurons, Cells, Cultured (PMID 17302912)
- AKT1 protein affects the reaction [Peroxynitrous Acid inhibits the reaction [Etoposide results in increased apoptotic process]], in Cerebral Cortex, Neurons, Cells, Cultured (PMID 17302912)
- Catechin inhibits the reaction [Peroxynitrous Acid inhibits the reaction [Etoposide results in increased apoptotic process]], in Cerebral Cortex, Neurons, Cells, Cultured (PMID 17302912)
- Etoposide results in increased apoptotic process, in Thymus Gland, Hematopoietic Stem Cells, Cells, Cultured (PMID 7945400)
- Etoposide results in increased apoptotic process, in Fibroblasts, Cell Line (PMID 10506188)
- Etoposide results in increased apoptotic process, in Thymocytes, Cells, Cultured (PMID 10463946)
- Etoposide results in increased apoptotic process, in Myocytes, Cardiac, Cell Line (PMID 28315715)
- Etoposide results in increased apoptotic process, in Cerebral Cortex, Neurons, Cells, Cultured (PMID 17302912)
- linsidomine inhibits the reaction [Etoposide results in increased apoptotic process], in Cerebral Cortex, Neurons, Cells, Cultured (PMID 17302912)
- Peroxynitrous Acid inhibits the reaction [Etoposide results in increased apoptotic process], in Cerebral Cortex, Neurons, Cells, Cultured (PMID 17302912)
- Wortmannin inhibits the reaction [Peroxynitrous Acid inhibits the reaction [Etoposide results in increased apoptotic process]], in Cerebral Cortex, Neurons, Cells, Cultured (PMID 17302912)
- Etoposide results in decreased cell cycle, in Thymus Gland, Hematopoietic Stem Cells, Cells, Cultured (PMID 7945400)
- Cycloheximide inhibits the reaction [Etoposide results in increased cell death], in PC12 Cells (PMID 7830938)
- Dactinomycin inhibits the reaction [Etoposide results in increased cell death], in PC12 Cells (PMID 7830938)
- EGF protein inhibits the reaction [Etoposide results in increased cell death], in PC12 Cells (PMID 7830938)
- Etoposide results in increased cell death, in Neostriatum, Neurons, Cell Line (PMID 12930891)
- Etoposide results in increased cell death, in PC12 Cells (PMID 7830938)
- Minocycline inhibits the reaction [Etoposide results in increased cell death], in Neostriatum, Neurons, Cell Line (PMID 12930891)
- NGF protein inhibits the reaction [Etoposide results in increased cell death], in PC12 Cells (PMID 7830938)
- [[Cadmium Chloride results in increased abundance of Cadmium] which results in increased cellular metabolic process] which results in decreased susceptibility to Etoposide, in Liver, Cell Line (PMID 33188856)
- Etoposide results in increased cellular response to DNA damage stimulus, in Kidney (PMID 29069929)
- Etoposide results in increased cellular response to DNA damage stimulus, in Liver (PMID 29069929)
- Etoposide affects glutathione metabolic process, in Kidney (PMID 29069929)
- Etoposide affects glutathione metabolic process, in Liver (PMID 29069929)
- [Etoposide affects glutathione metabolic process] which results in decreased abundance of Glutathione, in Kidney (PMID 29069929)
- [Etoposide affects glutathione metabolic process] which results in decreased abundance of Glutathione, in Liver (PMID 29069929)
- Etoposide affects lipid catabolic process, in Kidney (PMID 29069929)
- Etoposide affects lipid catabolic process, in Liver (PMID 29069929)
- [Etoposide affects lipid catabolic process] which results in increased abundance of Malondialdehyde, in Kidney (PMID 29069929)
- [Etoposide affects lipid catabolic process] which results in increased abundance of Malondialdehyde, in Liver (PMID 29069929)
- Etoposide results in increased protein oxidation, in Kidney (PMID 29069929)
- Etoposide results in increased protein oxidation, in Liver (PMID 29069929)
